Organism: Homo sapiens

Regulation collected from pathway and interaction resources:
1. Signalling regulators without a cited paper, each activates [this gene product]: STK11 [Wang]
2. FOXP3 (Forkhead box protein P3) regulates transcription of [this gene product] [HTRIdb; PMID 20554955]
3. hsa-miR-325 targets the mRNA of [this gene product] [miRTarBase; PMID 34054957]
4. Binding partners, no direction known: IKBKG [BioGRID, InnateDB; PMID 31070748, 24379373]

Intercellular roles and location: intracellular

Target: TRIM14
Identifier: Q14142
Protein name: Tripartite motif-containing protein 14